CSS1 (SGD:S000001431)
GO-CAM causal activity model. Organism: Saccharomyces cerevisiae S288C.

Annotated activities:
- CSS1 has no recorded biological process [no data found: GO_REF:0000015]
- CSS1 has no recorded molecular function [no data found: GO_REF:0000015]
Other statements:
- CSS1 (located in cell periphery) [high throughput direct assay: PMID 26928762]
- CSS1 (located in extracellular region) [high throughput direct assay: PMID 26928762]